Organism: Homo sapiens

Complexes listed under this subunit:
1. [this subunit] x4 [PDB; PDB:4gqs]

Subunit: CYP2C19